One subsystem of OptFlux repository model AraGEM, a genome-scale metabolic model of Arabidopsis thaliana: 18 reactions and 27 genes.

- Chorismate + L-Glutamine_c → 4-Amino-4-deoxychorismate + L-Glutamate_c in the cytosol. aminodeoxychorismate synthase (EC 2.6.1.85), encoded by emb1997.
- 4-Amino-4-deoxychorismate → 4-Aminobenzoate + Pyruvate_c in the cytosol. aminodeoxychorismate lyase (EC 4.1.3.38), encoded by ADCL.
- 2-Amino-7,8-dihydro-4-hydroxy-6-(diphosphooxymethyl)pteridine + 4-Aminobenzoate ⇌ Pyrophosphate_c + Dihydropteroate in the cytosol. dihydropteroate synthase (EC 2.5.1.15), encoded by AT4G30000.
- ATP_c + Dihydropteroate + L-Glutamate_c → ADP_c + Orthophosphate_c + Dihydrofolate in the cytosol. folylpolyglutamate synthase (fpgs2) (EC 6.3.2.12), no gene assigned.
- ATP_c + Tetrahydrofolate + L-Glutamate_c ⇌ ADP_c + Orthophosphate_c + Tetrahydrofolyl-[Glu](2) in the cytosol. folylpolyglutamate synthase (fpgs2) (EC 6.3.2.17), encoded by GLA1.
- ATP_c + Tetrahydrofolyl-[Glu](n) + L-Glutamate_c ⇌ ADP_c + Orthophosphate_c + Tetrahydrofolyl-[Glu](n) in the cytosol. folylpolyglutamate synthase (fpgs2) (EC 6.3.2.17), encoded by GLA1.
- Tetrahydrofolyl-[Glu](n) → Poly-L-glutamate + Tetrahydrofolate in the cytosol. gamma-glutamyl hydrolase, putative / gamma-Glu-X carboxypeptidase, putative / conjugase, putative (EC 3.4.19.9), encoded by GGH3 or GGH2.
- Dihydrofolate + NAD+ ⇌ Folate_c + NADH + H+_c in the cytosol. bifunctional dihydrofolate reductase-thymidylate synthase 1 / DHFR-TS (THY-1) (EC 1.5.1.3), encoded by THY-1.
- Folate_c + NADH → Tetrahydrofolate + NAD+ in the cytosol. bifunctional dihydrofolate reductase-thymidylate synthase 1 / DHFR-TS (THY-1) (EC 1.5.1.3), encoded by THY-1.
- 2-Amino-7,8-dihydro-4-hydroxy-6-(diphosphooxymethyl)pteridine + 4-Aminobenzoate → Pyrophosphate_c + Dihydropteroate in the cytosol. 2-Amino-4-hydroxy-6-hydroxymethyl-7,8-dihydropteridine:4-, no gene assigned.
- 2-Amino-4-hydroxy-6-(D-erythro-1,2,3-trihydroxypropyl)-7,8-dihydropteridine → Glycolaldehyde + 2-Amino-4-hydroxy-6-hydroxymethyl-7,8-dihydropteridine in the cytosol. dihydroneopterin aldolase, putative (EC 4.1.2.25), encoded by FOLB1.
- ATP_c + 2-Amino-4-hydroxy-6-hydroxymethyl-7,8-dihydropteridine ⇌ AMP_c + 2-Amino-7,8-dihydro-4-hydroxy-6-(diphosphooxymethyl)pteridine in the cytosol. HPPK, 2-amino-4-hydroxy-6-hydroxymethyldihydropteridine diphosphokinase (EC 2.7.6.3), encoded by AT4G30000.
- Dihydroneopterin phosphate + H2O_c → 2-Amino-4-hydroxy-6-(D-erythro-1,2,3-trihydroxypropyl)-7,8-dihydropteridine + Orthophosphate_c in the cytosol. DNA repair protein / transcription factor protein (UVH6) (EC 3.6.1.-), encoded by UVH6 or emb2411 or RECQ4A or emb1507 or AT1G27880 or RECQL2 or FANCM or emb1688 or AT1G79890 or AT2G01440 or CHR5 or AT2G33730 or RAD54 or LOS4 or XPB2 or AT5G51280 or AT5G61140 or AT5G67630.
- 2-Amino-4-hydroxy-6-(erythro-1,2,3-trihydroxypropyl)dihydropteridine triphosphate + H2O_c → Dihydroneopterin phosphate + Pyrophosphate_c in the cytosol. DNA repair protein / transcription factor protein (UVH6) (EC 3.6.1.-), encoded by UVH6 or emb2411 or RECQ4A or emb1507 or AT1G27880 or RECQL2 or FANCM or emb1688 or AT1G79890 or AT2G01440 or CHR5 or AT2G33730 or RAD54 or LOS4 or XPB2 or AT5G51280 or AT5G61140 or AT5G67630.
- GTP_c + H2O_c → Formamidopyrimidine nucleoside triphosphate in the cytosol. GTP cyclohydrolase I (EC 3.5.4.16), encoded by AT3G07270.
- Formamidopyrimidine nucleoside triphosphate + H2O_c → 2,5-Diaminopyrimidine nucleoside triphosphate + Formate in the cytosol. GTP cyclohydrolase I (EC 3.5.4.16), encoded by AT3G07270.
- 2,5-Diaminopyrimidine nucleoside triphosphate → 2,5-Diamino-6-(5'-triphosphoryl-3',4'-trihydroxy-2'-oxopentyl)-amino-4-oxopyrimidine in the cytosol. GTP cyclohydrolase I (EC 3.5.4.16), encoded by AT3G07270.
- 2,5-Diamino-6-(5'-triphosphoryl-3',4'-trihydroxy-2'-oxopentyl)-amino-4-oxopyrimidine → 2-Amino-4-hydroxy-6-(erythro-1,2,3-trihydroxypropyl)dihydropteridine triphosphate + H2O_c in the cytosol. GTP cyclohydrolase I (EC 3.5.4.16), encoded by AT3G07270.

Subsystem: Folate biosynthesis